Organism: Homo sapiens
Type: enzyme
EC: 2.3.1.5, 2.3.1.-, 2.3.1.118
Location: Cytoplasm
General function: Involved in acetyltransferase activity
Specific function: Participates in the detoxification of a plethora of hydrazine and arylamine drugs. Catalyzes the N- or O-acetylation of various arylamine and heterocyclic amine substrates and is able to bioactivate several known carcinogens.
Domains: Acetyltransf_2 (PF00797)

Reactions
Acetyl-CoA+an arylamine = Coenzyme A+an N-acetylarylamine (experimental data)
Paraxanthine = 5-Acetylamino-6-formylamino-3-methyluracil (experimental data; R07940)
reaction R08036 (experimental data)
reaction R08248 (experimental data)
reaction R08250 (experimental data)

Associated metabolites
Aniline; Acetyl-CoA; N-Acetylarylamine; Coenzyme A; Paraxanthine; 3-Aminosalicylic acid; 5-Acetylamino-6-formylamino-3-methyluracil; 2,4-Diamino-6-nitrotoluene; 4-Acetamido-2-amino-6-nitrotoluene; Isoniazid; Acetylisoniazid; Acetylhydrazine; N,N'-Diacetylhydrazine

Pathways
Caffeine metabolism (map00232); Chemical carcinogenesis - DNA adducts (map05204); Drug metabolism - other enzymes (map00983)

Gene Ontology
Biological process: small molecule metabolic process; xenobiotic metabolic process
Cellular component: cytosol
Function: catalytic activity; transferase activity; transferase activity, transferring acyl groups; transferase activity, transferring acyl groups other than amino-acyl groups; acyltransferase activity; acetyltransferase activity
Molecular function: arylamine N-acetyltransferase activity
Process: metabolic process

References
PMID 14702039, PMID 15489334, PMID 2340091, PMID 1968463, PMID 8442668, PMID 9168895, PMID 9511183, PMID 10862520, PMID 16416399, PMID 1676262, PMID 9173883, PMID 17656365, PMID 9511182, PMID 9682272

Protein: Arylamine N-acetyltransferase 1 (gene NAT1, UniProt P18440, HMDBP00020, locus 8p22); also called Arylamide acetylase 1, MNAT, Monomorphic arylamine N-acetyltransferase, N-acetyltransferase type 1, NAT-1